RHEA:72111: L-glutamyl-L-arginyl-glycyl-L-methionyl-L-threonine(out) + Na(+)(out) = L-glutamyl-L-arginyl-glycyl-L-methionyl-L-threonine(in) + Na(+)(in)

Left side:
- L-glutamyl-L-arginyl-glycyl-L-methionyl-L-threonine [Glu-Arg-Gly-Met-Thr zwitterion] (outside): CHEBI:191852; formula C22H40N8O9S, charge 0; SMILES CSCC[C@H](NC(=O)CNC(=O)[C@H](CCCNC(N)=[NH2+])NC(=O)[C@@H]([NH3+])CCC(=O)[O-])C(=O)N[C@H](C(=O)[O-])[C@@H](C)O
- Na(+) [sodium(1+)] (outside): CHEBI:29101; formula Na, charge 1; SMILES [Na+]
Right side:
- L-glutamyl-L-arginyl-glycyl-L-methionyl-L-threonine [Glu-Arg-Gly-Met-Thr zwitterion] (inside): CHEBI:191852; formula C22H40N8O9S, charge 0; SMILES CSCC[C@H](NC(=O)CNC(=O)[C@H](CCCNC(N)=[NH2+])NC(=O)[C@@H]([NH3+])CCC(=O)[O-])C(=O)N[C@H](C(=O)[O-])[C@@H](C)O
- Na(+) [sodium(1+)] (inside): CHEBI:29101; formula Na, charge 1; SMILES [Na+]
Reaction SMILES (left to right): CSCC[C@H](NC(=O)CNC(=O)[C@H](CCCNC(N)=[NH2+])NC(=O)[C@@H]([NH3+])CCC(=O)[O-])C(=O)N[C@H](C(=O)[O-])[C@@H](C)O.[Na+]>>CSCC[C@H](NC(=O)CNC(=O)[C@H](CCCNC(N)=[NH2+])NC(=O)[C@@H]([NH3+])CCC(=O)[O-])C(=O)N[C@H](C(=O)[O-])[C@@H](C)O.[Na+]
Status: approved, transport across a membrane, chemically balanced.

Enzymes curated in Swiss-Prot (3 proteins, 3 organisms):
- Homo sapiens (Human): SLC22A5, Organic cation/carnitine transporter 2 (O76082; experimental; PMID:18005709)
- Mus musculus (Mouse): Slc22a5, Organic cation/carnitine transporter 2 (Q9Z0E8; by similarity)
- Rattus norvegicus (Rat): Slc22a5, Organic cation/carnitine transporter 2 (O70594; by similarity)

Literature: PMID:18005709
